A compound

[Properties]
  Formula: C6H4Cl2
  Exact mass: 145.9690
  Mol weight: 147.00

[Classification]
  Classification of Japanese OTC drugs > Agents for sanitation > 82 Pesticides
  Risk category of Japanese OTC drugs > Second-class OTC drugs > Not used for human > Insecticides

The compound described above: 1,2-Dichlorobenzene
KEGG compound C14328
Also called: o-Dichlorobenzene

[Cross-references]
  CAS: 95-50-1
  PubChem: 17395328
  PDB-CCD: YAN[PDBj]
  NIKKAJI: J3.951I
